Reaction: NADH + H+ + O2 + m-Xylene <-> NAD+ + H2O + 3-Methylbenzyl alcohol (SABIO-RK)